p38 MAPK signaling in osteoclasts
Focus on the p38 MAPK signaling pathway in bone development and maintenance. Cyril Thouverey, et al. Bonekey Rep. 2015;4:711. PMC4461888, Figure 3

p38 MAPK signaling in osteoclasts. Osteoclasts and their precursors express only the p38α member. TNF-α and RANKL activate p38α MAPK signaling through TRAF2 and TRAF6, respectively. Both TRAF2 and TRAF6 regulate p38α signaling through TAK1. In response to RANKL, TRAF6 also triggers production of ROS through NAPDH oxidase 1 (NOX1), resulting in enhanced p38α activation. Finally, p38α phosphorylates the p65 NF-κB subunit, NFATc1, MITF and STAT1 to stimulate their transcriptional activity.

Possible Homo sapiens genes, matched automatically to the figure's text: TRAF2, TRAF6, NOX1, MAPKAPK2, MITF, NFATC1, STAT1
